# DesT regulon

Organism: Pseudomonas syringae pv. tomato str. DC3000
Source: RegPrecise 3
Regulator type: Transcription factor
Regulation mode: repressor
Size: 1 genes in 1 operons
Method: comparative genomics reconstruction; positions are relative to the first gene's start codon

Regulated operons:
- fabA. Site: AGTGTACAGGTGTACTTT at -163 (score 5.7). Genes: fabA (PSPTO2211): 3-hydroxydecanoyl-[acyl-carrier-protein] dehydratase (EC 4.2.1.60).

Biological process: Fatty acid biosynthesis
Effector: Unsaturated acyl-CoA; Unsaturated acyl-ACP
Regulator family: TetR
Regulator locus tag: PSPTO4908
Regulog: DesT - Pseudomonadaceae
